Biotin biosynthesis in Burkholderia mallei (strain SAVP1)

Class: Cofactor biosynthesis

Member: 8-amino-7-oxononanoate synthase, gene bioF (BMASAVP1_A3079), UniProt A1V819, EC 2.3.1.47
  6-carboxyhexanoyl-[ACP] + L-alanine + H(+) = (8S)-8-amino-7-oxononanoate + holo-[ACP] + CO2 [RHEA:42288]
  Cofactors: pyridoxal 5'-phosphate
  Function: Catalyzes the decarboxylative condensation of pimeloyl-[acyl-carrier protein] and L-alanine to produce 8-amino-7-oxononanoate (AON), [acyl-carrier protein], and carbon dioxide.
  Evidence for the pathway: by sequence model

Sub-pathway: biotin from 7,8-diaminononanoate
Step 1 of 2: ATP-dependent dethiobiotin synthetase BioD, gene bioD (BMASAVP1_A3078), UniProt A1V818, EC 6.3.3.3
  (7R,8S)-7,8-diammoniononanoate + CO2 + ATP = (4R,5S)-dethiobiotin + ADP + phosphate + 3 H(+) [RHEA:15805]
  Cofactors: Mg(2+)
  Location: Cytoplasm
  Function: Catalyzes a mechanistically unusual reaction, the ATP-dependent insertion of CO2 between the N7 and N8 nitrogen atoms of 7,8-diaminopelargonic acid (DAPA, also called 7,8-diammoniononanoate) to form a ureido ring.
  Evidence for the pathway: by sequence model
Step 2 of 2: Biotin synthase, gene bioB (BMASAVP1_A3077), UniProt A1V817, EC 2.8.1.6
  (4R,5S)-dethiobiotin + (sulfur carrier)-SH + 2 reduced [2Fe-2S]-[ferredoxin] + 2 S-adenosyl-L-methionine = (sulfur carrier)-H + biotin + 2 5'-deoxyadenosine + 2 L-methionine + 2 oxidized [2Fe-2S]-[ferredoxin] [RHEA:22060]
  Cofactors: [4Fe-4S] cluster, [2Fe-2S] cluster
  Function: Catalyzes the conversion of dethiobiotin (DTB) to biotin by the insertion of a sulfur atom into dethiobiotin via a radical-based mechanism.
  Evidence for the pathway: by sequence model
